Schematic representation of the involvement of FtsH in the LPS biosynthetic pathway
Dual Role of FtsH in Regulating Lipopolysaccharide Biosynthesis in Escherichia coli . Chen Katz, et al. J Bacteriol. 2008 Nov;190(21):7117-7122. PMC2580717, F5

Schematic representation of the involvement of FtsH in the LPS biosynthetic pathway. Phospholipids represent the major groups of phospholipids found in E. coli, including cardiolipin and phosphatidylethanolamine. T bars represent degradation by FtsH of LpxC and KdtA.
